RHPN1 (Homo sapiens): relations recorded in Comparative Toxicogenomics Database
This database curates links between chemicals and genes. Its gene-to-gene pairs are inferred by rule, often only because both genes are linked to the same chemical, so the cited papers may not show a direct effect.

RHPN1 has its expression controlled by NAT10 [PMID 35877022]; TGFB1 [PMID 30165855].
RHPN1 is affected by 17beta-estradiol [PMID 30165855]; N-methyl-4-phenylpyridinium [PMID 24810058]; O-methyleugenol [PMID 32234424]; acrylamide [PMID 32763439]; cisplatin [PMID 27392435]; cyclosporin A [PMID 27989131]; propanal [PMID 26079696]; rotenone [PMID 29955902]; sulforaphane [PMID 31838189]; sunitinib [PMID 31533062]; valproic acid [PMID 25979313, 29154799].